Curated chemical-gene interactions, Comparative Toxicogenomics Database (part 2 of 6)
Organism: Homo sapiens

- ABCA3, ABCA5, ABCA7, ADSS1, AHNAK2, ALOX15, AP3B2, APC2, ARHGAP4, ARRDC4, ARSD-AS1, ART5, BCL6, BMF, CAVIN1, CCDC80, CCDC92, CDKN2B, CDX2, CHAC1, CHKB-DT, CLDN6, CLIC3, CNFN, CPA4, CYP1A1, CYP4F12, CYRIA, DISP2, DISP3, DLL4, DNAAF3, DNAH3, DNAH6, DNASE1L2, DOCK11, DPYSL3, DUBR, EFCAB12, EFNB2, ELAPOR2, EML6, ENPP1, EVI5L, EXD3, FADS2, FAM222A, FGF18, FOXC1, FOXQ1, GAA, GPX3, H1-2, H1-4, H1-5, H2AC13, H2AC17, H2AC7, H2BC17, H4C16, H4C8, H4C9, HCG26, HOMER2, HOXB8, HPGD, HTR7P1, IER5L, IGFN1, IL6R, IZUMO4, KCNC3, KCNJ2-AS1, KLF5, KLK10, KRT13, KRT15, KRT19, KRT20, LAMB2, LAMP3, LASP1NB, LEMD1, LILRA3, MAFA, MAK, MIR4800, MIR570HG, MMP17, MROH7, MT2A, MTUS2, MVP, MXD4, MYO5A, N4BP2L1, NDUFAF3, NPHS1, NPPB, NUP50-DT, OCEL1, OSER1-DT, OSGIN1, PADI2, PCLO, PCSK5, PINK1, PLCD1, PLD1, PLIN5, PLPP3, PPL, PPP4R4, PRRT2, PSMG3-AS1, PYGL, RASSF4, RGS6, RNF223, RNU7-1, RPL3L, RTL5, SDCBP2-AS1, SEMA3C, SERPINE2, SLC17A7, SLC35F1, SLC4A8, SLC66A3, SMPD3, SNHG9, SPTBN4, SYNPO, TAF9, TGM4, THY1, TIMP2, TLL2, TMEM132B, TMPRSS9, TNNT2, TPPP, TRPM5, TTLL1, USH1G, VWA5B2, WNT9A, ZC3H6, ZCCHC12, ZNF837 (PMID 26752646)
- ZNF862 (PMID 26752646)
- ACTN4, ADI1, ANTKMT, AP1G2, APAF1, ARL3, ARSA, ATOX1, BAHCC1, BBS4, BECN1, BRD2, CCDC126, CCNG2, CCS, CDK10, CDKN2D, CLGN, CPT2, CTSS, CYB5R3, CZIB, D2HGDH, DNAL4, DNM1L, DUSP14, EEF2, ELL2, EMC10, ERLEC1, ERRFI1, EXOC3-AS1, FILIP1L, GCH1, GCLC, GDF11, GOLGA2, GSKIP, H2AC18, H2AC25, H2AC6, H2AC8, H2BC20P, H2BC4, H2BC7, H2BC8, H3C4, HEXD, HNRNPLL, IFNAR2, INPP4A, ITPR1, JAK1, KCTD21, KLHL26, LRP5L, LYRM9, MAPKBP1, MICU2, MIR22HG, MIR7-3HG, MYH9, NATD1, OS9, OSTM1, PCBP2, PCDH17, PCMTD1, PGAP6, PIM1, PJA2, POLG, PPDPF, PPP3CB, PTMS, PYGB, QTGAL, RAB7B, RABL2A, RALGAPA1, RFESD, RPAIN, RPGR, RPL12, RPS6KA2, SCARNA20, SDCBP, SERTAD1, SLC30A9, SPTAN1, STX1A, SUSD6, TAX1BP3, TBC1D2, TENT4B, THAP8, TMEFF2, TPST1, TUBB3, TUFT1, UBL3, VAMP8, VASN, ZC2HC1A, ZNF480, ZNF780B (PMID 23430699)
- ABCC2, ALDH8A1, ARL4C, BAIAP3, BICDL1, BOLA1, BRICD5, BTBD19, C2orf66, CCR6, CD200R1, CELP, CEMIP, CFP, CLIP3, CNGA1, DNAJB1, DRP2, EFNB1, FAM182A, FAM238C, GCNA, GGN, GPR146, H2BC26, H2BP1, H3C2, H4C4, HAL, HCP5, HPX, HSPA1B, HSPA1L, HYCC1, ID2, IER5, IFNE, ING1, ISYNA1, JPH2, JUNB, LFNG, LINC01599, LRRC39, MGAM, MIR3605, MSH4, MYH15, NANOS1, NPR3, NTRK2, OVGP1, PLK3, PMEPA1, PNLDC1, POLN, PPFIA4, PTN, RASSF2, RHOB, RND1, RPSAP52, SLC15A2, SLC26A7, SPNS2, SYCP2L, TAS2R10, TBX19, TBX3, THBS1, TLE4, TPRN, UBAP1L, UNC5B, ZNF703 (PMID 27432991)
- ANKRD13C-DT, APOLD1, BMPR2, BNIP3L, CALCOCO1, CEMIP2, CLDN12, CNTN5, DNAJC28, DNM3, DOP1B, FAM234A, H2BC21, H4C14, HEXIM1, KDM5B, KDM7A, KIAA0825, KLHL24, LACC1, LGALS1, LMNA, LYST, MAP2, NFKBIZ, NMRK1, OR2B6, PAG1, PNPLA8, RNF19B, RSRP1, SAT1, SATB1, SCN9A, SELENOP, SERPINI1, SESN3, SLC12A6, SQSTM1, STAT2, SWT1, SYT11, USP11, WDR47, YPEL1, YPEL5, ZFP36, ZFYVE1, ZSWIM6, ZSWIM8 (PMID 21889194)
- AASS, ACBD7, APLP2, ARHGAP26, ARSK, BTD, CAPRIN2, CCNYL1, CDKL5, CPEB4, DCXR, DNAJB4, DNAJC1, EFR3B, EPHX1, FGD6, GLCE, GLIPR2, MXD1, NDRG1, NEU1, NMT2, OR2L3, OR52H1, PELI1, POPDC1, PPP1R13B, PRKAR2B, PTPN12, SAP30L-AS1, SH3PXD2B, SLC44A1, TARS3, TENT5C, TESK2, TM7SF2, TMEM50B, TRIM62, USP53, VCL (PMID 22904298)
- AMACR, ARC, B3GNT2, CASZ1, CCN2, CHCHD7, CORO1A, CRISPLD2, DACT3, FGFR3, FZD9, GRM2, H3C8, HES6, HSPA12A, HSPA1A, HSPA2, IQCN, KCNK12, KLHL29, LMO2, MAFB, METRNL, MT1X, NPTX2, NRARP, PLEKHO2, PPP2R2B, RASD1, RRAD, SLC30A3, SLC6A10P, SLC6A8, SPRTN, STARD5, TUBB7P (PMID 25307878)
- ANO1, ANXA10, CASP1, CDC25A, CTHRC1, CXCL8, DHRS9, E2F8, EHF, FST, GPR87, GSAP, HAS2, IFI44L, IL1A, IL1B, IL7R, LAMB3, LETM2, LINC00261, MIP, MTFR2, PALMD, PHEX, PRRX1, PTGS2, PTHLH, RM2, SCARA3, SSTR5-AS1, TPRG1, TRAC, TRIM22, WDR75, XDH (PMID 24231268)
- ABLIM2, C11orf65, CCNT2-AS1, CPB2-AS1, DPY19L2P2, DSEL, ETV7, GEMIN8P4, H3P31, HAP1, HMGN1P8, IDUA, LINC00910, LINC01647, MIR5087, MTUS1-DT, NPIPA5, OMP, PPP1R36, RNA5SP221, RNU1-2, RNU6-890P, RNVU1-2, RNVU1-3, RNVU1-30, ROS1, S100A9, SEC14L5, SLC25A2, WDR35-DT, ZNF117, ZNF567-DT, ZNF778-DT (PMID 35486664)
- CBX5, CTR9, EMSY, H1-0, H1-10, HP1BP3, ING4, KAT2B, KAT6A, KDM4A, KDM5A, KDM6A, KMT2C, KMT5C, NSD3, RCOR1, RTF1, SETD2, SUPT4H1 (PMID 22802445)
- AZIN1, BTG1, CPEB2, H2BC10, H2BC12L, H2BC6, H2BC9, H3-3B, H4C11, MACROH2A1, NR4A2, PRKAA1, RNF38, RRAS2, SP4 (PMID 26254443)
- ARRDC3, CLDND1, DNAJC6, GKAP1, GLS, H3C10, HELLS, IER3, KLF2, LIFR, NEAT1, PHLDA1, RND3, SRD5A1 (PMID 24435446)
- ATP1B1, CDKN1A, CSRNP2, H2AC11, H2BC11, H2BC12, H2BC18, H2BC5, LSMEM1, NXF1, POLR2A, SLFN5, TUBA1A, TXNIP (PMID 21949397)
- BTK, CD22, IDH2, LCK, MYD88, SPIB, TLR10 (PMID 24332044)
- AQP3, BFSP1, FLACC1, MSS51, PROCA1, RNFT2 (PMID 26911376)
- BRAF, CASP2, ERCC4, MSH6, NOTCH1, PTEN (PMID 25961927)
- AXIN1, CCL5, CTNNB1, FZD6, SMURF2 (PMID 26830473)
- MIR16-1, MIR27A, MIR320A, MIR494, MIR660 (PMID 23538750)
- BNIP3, LDHA, PFKFB4, TMEM45A (PMID 27292261)
- HMOX1, NFE2L2, NQO1 (PMID 24733848)
- IL6ST, MAPK8, PIK3R1 (PMID 23828858)
- PNRC1, SERPINB11, STX7 (PMID 24297863)
- BCL2, MCL1 (PMID 25762632)
- EIF4EBP2, PAIP2B (PMID 23872705)
- KRT10, KRT14 (PMID 20871596)
- KRT18, KRT8 (PMID 27081696)
- CDKN1C (PMID 25277525)
- GATA3 (PMID 24874954)
- MYC (PMID 23129625)
- NFKBIA (PMID 25049379)
- SLC5A5 (PMID 26707881)
- USP17L5 (PMID 26378038)

The compound results in decreased expression of protein:
- CXCL8, IL1B, IL6, MMP1, MMP13, MMP3, TNF (PMID 26324948)
- B3GAT1, NANOG, NEFL, NES, PROM1, VIM (PMID 26067464)
- AURKB, CCNB1, FOXM1, PLK1 (PMID 26877780)
- BCL6, IRF8, PAX5, POU2AF1 (PMID 24332044)
- MCM7, MDM2, MYCN, PHOX2B (PMID 23430699)
- BCL2L1, CISH, PIM1 (PMID 24435449)
- BIRC3, BIRC5, MCL1 (PMID 23872705)
- BCL2, CDK6 (PMID 24435446)
- CASP8, ENG (PMID 26830473)
- CCNE1, NR0B1 (PMID 27006472)
- CDC25B, MKI67 (PMID 25961927)
- CFLAR, TNFRSF10A (PMID 26415225)
- ERG, KLK3 (PMID 24759320)
- KEAP1, NFE2L2 (PMID 24733848)
- AR (PMID 25908785)
- BAX (PMID 26378038)
- BRD2 (PMID 25989842)
- BRD4 (PMID 23582323)
- CCDC86 (PMID 23828858)
- CCND1 (PMID 25277525)
- CDK4 (PMID 24793789)
- EWSR1 (PMID 26623725)
- EZH2 (PMID 23538750)
- FOSL1 (PMID 23129625)
- IL7R (PMID 22904298)
- LIN28B (PMID 26733615)
- MCM5 (PMID 26911376)
- MYC (PMID 21889194)
- PECAM1 (PMID 27292261)
- SLC19A1 (PMID 26051217)
- SOX2 (PMID 24736545)
- XIAP (PMID 26254443)

The compound affects the expression of mRNA:
- ARHGAP31, ARID2, BCL2, BMPR1B, CC2D2A, CD200, FAM163A, FAXC, FBXO8, FIGN, GUCY1A1, LIN28B, LRRN3, LRRTM1, MEIS2, MSL1, NFIC, NHSL2, NPY2R, NSMAF, POPDC2, PTPN9, SENP6, ST8SIA2, ST8SIA3, TBL1XR1, TBX3, TFAP2B, TGFBRAP1, TRIM8, UNC5C, ZMYND8, ZNF462, ZNF827 (PMID 26733615)
- AKT1, BCL2L11, BIRC5, CDKN1A, DUSP4, FOXO3, PIK3CB (PMID 26397223)
- AP1G2, DAAM1, GALC, GPATCH4, RNASEH2B, TYRO3 (PMID 24297863)
- PTGES, TBX10, TSPOAP1 (PMID 26752646)
- HNRNPD (PMID 26254443)
- MYC (PMID 26378038)

The compound results in increased expression of protein:
- ANXA5, CANX, EIF2AK3, HSPA5 (PMID 25762632)
- GCLC, HMOX1, NFE2L2, NQO1 (PMID 24733848)
- MAP2, TUBB3 (PMID 26830473)
- NEFM, ZNF423 (PMID 26067464)
- APOA1 (PMID 25278768)
- BAD (PMID 24297863)
- BCL2L11 (PMID 24435446)
- BRD4 (PMID 26051217)
- CDC25B (PMID 25961927)
- CDKN1A (PMID 23538750)
- CDKN1B (PMID 23792448)
- CDKN1C (PMID 25277525)
- H2AX (PMID 29567272)
- HEXIM1 (PMID 22952229)
- INS (PMID 27008626)
- IVL (PMID 24736545)
- MYC (PMID 23129625)
- NFKBIA (PMID 25049379)
- SIRT1 (PMID 26212199)
- SLC5A5 (PMID 26707881)
- TP53 (PMID 26586936)
- TP53INP1 (PMID 24952595)
- TRIM33 (PMID 27432991)

The compound results in decreased phosphorylation of protein:
- AKT1, MAPK1, MAPK3, STAT5A, STAT5B (PMID 25053825)
- IKBKB, NFKBIA (PMID 26324948)
- IGF1R (PMID 27259270)
- JAK2 (PMID 22904298)
- PLCG2 (PMID 26254443)
- POLR2A (PMID 24435446)
- RB1 (PMID 24796395)

The compound analog binds to protein:
- BRD4, CAPG, DDB1, DIS3, HNRNPK, MYOF, NRBP1, PPP2CA, RAD23B, TXNRD1, TYMS, USP10 (PMID 24972113)

The compound binds to protein:
- BRD1, BRD2, BRD3, BRD4, BRDT (PMID 20871596)

The compound analog results in decreased expression of mRNA:
- BRD2, BRD3, BRD4, MYC (PMID 25989842)

The compound analog results in decreased expression of protein:
- BRD2, BRD4, MYC (PMID 25989842)
- CFLAR (PMID 26415225)

The compound analog results in increased expression of mRNA:
- BRD2, BRD3, BRD4, HEXIM1 (PMID 25989842)

The compound results in decreased expression of:
- FOXM1, LMO4 (PMID 27256375)
- FOSL1 (PMID 26908627)
- MYC (PMID 25009295)

The compound results in increased activity of protein:
- CASP3, CASP7 (PMID 22904298)
- HSF1 (PMID 34170685)

The compound results in increased cleavage of protein:
- CASP3, CASP7 (PMID 23872705)
- PARP1 (PMID 22904298)

The compound analog results in increased expression of protein:
- APOA1 (PMID 25278768)
- HEXIM1 (PMID 25989842)

The compound results in increased expression of:
- BCL2L11, CDKN1B (PMID 26575167)

The compound affects the localization of protein:
- BRD4 (PMID 22952229)
- RELA (PMID 23686307)

The compound results in decreased expression of protein alternative form:
- AR (PMID 25908785)

The compound analog results in increased activity of protein:
- CASP3 (PMID 25989842)

The compound results in decreased activity of protein:
- E2F1 (PMID 24796395)

The compound results in decreased secretion of protein:
- IL6 (PMID 23759512)

The compound affects the expression of protein:
- MCL1 (PMID 25640480)

The compound affects the cleavage of protein:
- PARP1 (PMID 26051217)

The compound results in decreased acetylation of protein:
- TP53 (PMID 26212199)

Interactions in context:
- the compound inhibits the reaction [TGFB1 protein results in increased expression of ACTA2 mRNA] (PMID 26644586)
- [the compound co-treated with mirdametinib] results in decreased expression of ADAM19 mRNA (PMID 25119042)
- [the compound co-treated with mirdametinib] results in decreased expression of ADAMTS6 mRNA (PMID 25119042)
- the compound inhibits the reaction [AFF4 protein binds to MYC promoter] (PMID 24466310)
- the compound promotes the reaction [AFF4 protein binds to CDK9 protein] (PMID 22952229)
- the compound inhibits the reaction [Oxygen deficiency results in increased expression of AK4 mRNA] (PMID 27292261)
- AKT1 protein modified form inhibits the reaction [the compound results in decreased expression of MYC protein] (PMID 23403638)
- IGF1 protein inhibits the reaction [the compound results in decreased phosphorylation of AKT1 protein] (PMID 27259270)
- [the compound co-treated with Vemurafenib] results in decreased expression of AKT1 mRNA (PMID 27169980)
- the compound inhibits the reaction [EN2 protein results in increased phosphorylation of AKT1 protein] (PMID 37987507)
- the compound promotes the reaction [ponatinib results in decreased phosphorylation of AKT1 protein] (PMID 25053825)
- the compound promotes the reaction [quizartinib results in decreased phosphorylation of AKT1 protein] (PMID 25053825)
- ponatinib promotes the reaction [the compound results in decreased phosphorylation of AKT1 protein] (PMID 25053825)
- quizartinib promotes the reaction [the compound results in decreased phosphorylation of AKT1 protein] (PMID 25053825)
- [the compound co-treated with mirdametinib] results in decreased expression of ANK3 mRNA (PMID 25119042)
- [the compound co-treated with mirdametinib] results in decreased expression of ANO1 mRNA (PMID 25119042)
- LDHA mutant form inhibits the reaction [the compound results in increased expression of ANXA5 protein] (PMID 25762632)
- [the compound co-treated with Vemurafenib] results in decreased expression of APAF1 mRNA (PMID 27169980)
- AR protein results in increased susceptibility to the compound (PMID 24759320)
- [AR protein results in increased susceptibility to the compound] which results in decreased expression of MYC mRNA (PMID 24759320)
- [AR protein results in increased susceptibility to the compound] which results in decreased expression of MYC protein (PMID 24759320)
- the compound inhibits the reaction [BRD4 protein binds to AR protein] (PMID 24759320)
- the compound inhibits the reaction [BRD4 protein modified form binds to AR protein] (PMID 24759320)
- the compound inhibits the reaction [BRD4 protein modified form binds to AR protein modified form] (PMID 24759320)
- the compound inhibits the reaction [Dihydrotestosterone affects the localization of AR protein] (PMID 24759320)
- [the compound co-treated with mirdametinib] results in decreased expression of ARHGAP24 mRNA (PMID 25119042)
- the compound promotes the reaction [Panobinostat affects the expression of ARHGAP31 mRNA] (PMID 26733615)
- Panobinostat promotes the reaction [the compound affects the expression of ARHGAP31 mRNA] (PMID 26733615)
- ARID1A gene mutant form results in increased susceptibility to the compound (PMID 31913353)
- the compound promotes the reaction [Panobinostat affects the expression of ARID2 mRNA] (PMID 26733615)
- Panobinostat promotes the reaction [the compound affects the expression of ARID2 mRNA] (PMID 26733615)
- the compound inhibits the reaction [Oxygen deficiency promotes the reaction [ARNT protein binds to CA9 promoter]] (PMID 27292261)
- [the compound co-treated with Sirolimus] affects the expression of ATF3 mRNA (PMID 25307878)
- [the compound co-treated with Vemurafenib] results in increased expression of BAD protein (PMID 27169980)
- [the compound co-treated with Vemurafenib] results in increased expression of BAX protein (PMID 27169980)
- [the compound co-treated with 3-((6-(2-methoxyphenyl)pyrimidin-4-yl)amino)phenyl)methane sulfonamide] inhibits the reaction [BRD4 protein binds to BCL2 promoter] (PMID 31594641)
- [the compound co-treated with 3-((6-(2-methoxyphenyl)pyrimidin-4-yl)amino)phenyl)methane sulfonamide] inhibits the reaction [CDK9 protein binds to BCL2 promoter] (PMID 31594641)
- [the compound co-treated with 3-((6-(2-methoxyphenyl)pyrimidin-4-yl)amino)phenyl)methane sulfonamide] inhibits the reaction [POLR2A protein binds to BCL2 promoter] (PMID 31594641)
- [the compound co-treated with Vemurafenib] results in decreased expression of BCL2 mRNA (PMID 27169980)
- the compound inhibits the reaction [BRD4 protein binds to BCL2 promoter] (PMID 24435446, 26254443)
- the compound inhibits the reaction [Lipopolysaccharides results in increased expression of BCL2 mRNA] (PMID 25725100)
- the compound promotes the reaction [Panobinostat affects the expression of BCL2 mRNA] (PMID 26733615)
- the compound promotes the reaction [ponatinib results in decreased expression of BCL2 protein] (PMID 25053825)
- the compound promotes the reaction [quizartinib results in decreased expression of BCL2 protein] (PMID 25053825)
- MYC protein inhibits the reaction [the compound results in decreased expression of BCL2 mRNA] (PMID 23403638)
- [Panobinostat co-treated with the compound] results in decreased expression of BCL2 protein (PMID 24435446)
- Panobinostat promotes the reaction [the compound affects the expression of BCL2 mRNA] (PMID 26733615)
- ponatinib promotes the reaction [the compound results in decreased expression of BCL2 protein] (PMID 25053825)
- quizartinib promotes the reaction [the compound results in decreased expression of BCL2 protein] (PMID 25053825)
- [BCL2L1 protein co-treated with RAD51 protein] inhibits the reaction [GNAQ gene mutant form results in increased susceptibility to the compound] (PMID 26397223)
- [BCL2L1 protein co-treated with RAD51 protein] inhibits the reaction [[GNAQ gene mutant form results in increased susceptibility to the compound] which results in increased cleavage of PARP1 protein] (PMID 26397223)
- [GNAQ gene mutant form results in increased susceptibility to the compound] which results in decreased expression of BCL2L1 mRNA (PMID 26397223)
- [GNAQ gene mutant form results in increased susceptibility to the compound] which results in decreased expression of BCL2L1 protein (PMID 26397223)
- [the compound co-treated with Vemurafenib] results in decreased expression of BCL2L1 mRNA (PMID 27169980)
- [the compound co-treated with Vorinostat] results in decreased expression of BCL2L1 protein (PMID 26390243)
- the compound inhibits the reaction [BRD2 protein binds to BCL2L1 promoter] (PMID 24759320)
- the compound inhibits the reaction [BRD3 protein binds to BCL2L1 promoter] (PMID 24759320)
- the compound inhibits the reaction [BRD4 protein binds to BCL2L1 promoter] (PMID 24759320)
- the compound inhibits the reaction [GNAQ gene mutant form promotes the reaction [BRD4 protein binds to BCL2L1 promoter]] (PMID 26397223)
- the compound inhibits the reaction [Lipopolysaccharides results in increased expression of BCL2L1 mRNA] (PMID 25725100)
- ibrutinib promotes the reaction [the compound results in increased expression of BCL2L11 protein] (PMID 26254443)
- the compound promotes the reaction [Panobinostat results in increased expression of BCL2L11 protein] (PMID 24435446)
- the compound promotes the reaction [ponatinib results in increased expression of BCL2L11 protein] (PMID 25053825)
- the compound promotes the reaction [quizartinib results in increased expression of BCL2L11 protein] (PMID 25053825)
- Panobinostat promotes the reaction [the compound results in increased expression of BCL2L11 protein] (PMID 24435446)
- ponatinib promotes the reaction [the compound results in increased expression of BCL2L11 protein] (PMID 25053825)
- quizartinib promotes the reaction [the compound results in increased expression of BCL2L11 protein] (PMID 25053825)
- the compound inhibits the reaction [Lipopolysaccharides results in increased expression of BCL3 mRNA] (PMID 25725100)
- the compound inhibits the reaction [BRD4 protein binds to BCL6 enhancer] (PMID 24332044)
- [the compound co-treated with mirdametinib] results in decreased expression of BIRC3 mRNA (PMID 25119042)
- Anisomycin promotes the reaction [the compound results in decreased expression of BIRC5 protein] (PMID 23872705)
- benzyloxycarbonylleucyl-leucyl-leucine aldehyde inhibits the reaction [the compound results in decreased expression of BIRC5 protein] (PMID 23872705)
- [the compound co-treated with Vemurafenib] results in decreased expression of BIRC5 mRNA (PMID 27169980)
- the compound promotes the reaction [Panobinostat affects the expression of BMPR1B mRNA] (PMID 26733615)
- Panobinostat promotes the reaction [the compound affects the expression of BMPR1B mRNA] (PMID 26733615)
- [GNAQ gene mutant form results in increased susceptibility to the compound] which results in decreased expression of BRCA1 protein (PMID 26397223)
- BRD4 protein modified form affects the susceptibility to the compound (PMID 26735014)
- the compound binds to and results in decreased activity of BRD4 protein (PMID 37393519)
- [the compound co-treated with 3-((6-(2-methoxyphenyl)pyrimidin-4-yl)amino)phenyl)methane sulfonamide] inhibits the reaction [BRD4 protein binds to CCND1 promoter] (PMID 31594641)
- [the compound co-treated with 3-((6-(2-methoxyphenyl)pyrimidin-4-yl)amino)phenyl)methane sulfonamide] inhibits the reaction [BRD4 protein binds to POLR2A promoter] (PMID 31594641)
- [the compound co-treated with 3-((6-(2-methoxyphenyl)pyrimidin-4-yl)amino)phenyl)methane sulfonamide] results in decreased expression of BRD4 protein (PMID 31594641)
- the compound inhibits the reaction [BRD4 protein binds to CCND2 enhancer alternative form] (PMID 23582323)
- the compound inhibits the reaction [BRD4 protein binds to CDK6 promoter] (PMID 24435446)
- the compound inhibits the reaction [BRD4 protein binds to COL1A1 enhancer] (PMID 26644586)
- the compound inhibits the reaction [BRD4 protein binds to E2F2 promoter] (PMID 27081696)
- the compound inhibits the reaction [BRD4 protein binds to EWSR1 promoter] (PMID 27006472)
- the compound inhibits the reaction [BRD4 protein binds to FOSL1 promoter] (PMID 25944566)
- the compound inhibits the reaction [BRD4 protein binds to FOSL2 gene] (PMID 23086925)
- the compound inhibits the reaction [BRD4 protein binds to IGH enhancer] (PMID 21889194)
- the compound inhibits the reaction [BRD4 protein binds to IL2RA gene] (PMID 23086925)
- the compound inhibits the reaction [BRD4 protein binds to IL6 promoter] (PMID 26390243)
- the compound inhibits the reaction [BRD4 protein binds to IL7R promoter] (PMID 22904298)
- the compound inhibits the reaction [BRD4 protein binds to IRF8 enhancer] (PMID 24332044)
- the compound inhibits the reaction [BRD4 protein binds to MAL gene] (PMID 23086925)
- the compound inhibits the reaction [BRD4 protein binds to MED1 protein] (PMID 26735014)
- the compound inhibits the reaction [BRD4 protein binds to MYC enhancer] (PMID 26254443)
- the compound inhibits the reaction [BRD4 protein binds to MYC enhancer alternative form] (PMID 23582323)
- the compound inhibits the reaction [BRD4 protein binds to MYCN promoter] (PMID 23430699)
- the compound inhibits the reaction [BRD4 protein binds to MYC promoter] (PMID 21949397, 22904298, 24435446)
- the compound inhibits the reaction [BRD4 protein binds to PAX5 enhancer] (PMID 24332044)
- the compound inhibits the reaction [BRD4 protein binds to POU2AF1 enhancer] (PMID 24332044)
- the compound inhibits the reaction [BRD4 protein binds to POU5F1 protein] (PMID 28322577)
- the compound inhibits the reaction [BRD4 protein binds to RUNX2 gene] (PMID 25944566)
- the compound inhibits the reaction [BRD4 protein binds to RUNX2 promoter] (PMID 25307878)
- the compound inhibits the reaction [BRD4 protein binds to SMARCA4 enhancer] (PMID 23582323)
- the compound inhibits the reaction [BRD4 protein binds to SMARCA4 promoter] (PMID 23582323)
- the compound inhibits the reaction [BRD4 protein binds to SOX2 enhancer] (PMID 24736545)
- the compound inhibits the reaction [BRD4 protein binds to SOX2 promoter] (PMID 24736545)
- the compound inhibits the reaction [BRD4 protein binds to TGFBR2 promoter] (PMID 27432991)
- the compound inhibits the reaction [BRD4 protein modified form binds to SOX2 enhancer] (PMID 24736545)
- the compound inhibits the reaction [BRD4 protein modified form binds to SOX2 promoter] (PMID 24736545)
- the compound inhibits the reaction [Dihydrotestosterone affects the localization of BRD4 protein] (PMID 24759320)
- the compound inhibits the reaction [EP300 protein promotes the reaction [RELA protein modified form binds to BRD4 protein]] (PMID 23686307)
- the compound inhibits the reaction [ERG protein binds to BRD4 protein] (PMID 25982114)
- the compound inhibits the reaction [GNAQ gene mutant form promotes the reaction [BRD4 protein binds to RAD51 promoter]] (PMID 26397223)
- the compound inhibits the reaction [[Hydrogen Peroxide co-treated with IL1B protein] promotes the reaction [BRD4 protein binds to CXCL8 promoter]] (PMID 24759736)
- the compound inhibits the reaction [[Hydrogen Peroxide co-treated with IL1B protein] promotes the reaction [BRD4 protein binds to IL6 promoter]] (PMID 24759736)
- the compound inhibits the reaction [RELA protein modified form binds to BRD4 protein] (PMID 23686307)
- the compound inhibits the reaction [TNF protein promotes the reaction [BRD4 protein binds to CCL2 enhancer]] (PMID 25263595)
- the compound inhibits the reaction [TNF protein promotes the reaction [BRD4 protein binds to VCAM1 enhancer]] (PMID 25263595)
- the compound inhibits the reaction [TNFSF11 protein promotes the reaction [BRD4 protein binds to MMP9 promoter]] (PMID 24646477)
- the compound inhibits the reaction [TNFSF11 protein promotes the reaction [BRD4 protein binds to NFATC1 promoter]] (PMID 24646477)
- the compound promotes the reaction [BRD4 protein binds to CDK9 protein] (PMID 22952229)
- [KRAS gene mutant form results in increased susceptibility to the compound] which affects the localization of BRD4 protein (PMID 24045185)
- tetraarsenic tetrasulfide promotes the reaction [the compound results in decreased expression of BRD4 protein] (PMID 26586936)
- ibrutinib promotes the reaction [the compound results in decreased phosphorylation of and results in decreased expression of BTK protein] (PMID 26254443)
- the compound promotes the reaction [ibrutinib results in decreased phosphorylation of and results in decreased expression of BTK protein] (PMID 26254443)
- the compound results in decreased phosphorylation of and results in decreased expression of BTK protein (PMID 26254443)
- the compound inhibits the reaction [Oxygen deficiency results in increased expression of CA9 mRNA] (PMID 27292261)
- the compound inhibits the reaction [Oxygen deficiency results in increased expression of CA9 protein] (PMID 26305601, 27292261)
- the compound inhibits the reaction [TNFSF11 protein results in increased expression of CALCR mRNA] (PMID 24646477)
- Cisplatin promotes the reaction [the compound results in increased cleavage of CASP3 protein] (PMID 29567272)
- [EGFR gene mutant form results in increased susceptibility to the compound] which results in increased activity of CASP3 protein (PMID 26455392)
- the compound analog promotes the reaction [TNFSF10 protein results in increased cleavage of CASP3 protein] (PMID 26415225)
- [the compound co-treated with Vorinostat] results in increased cleavage of CASP3 protein (PMID 26390243)
- the compound promotes the reaction [Cisplatin results in increased cleavage of CASP3 protein] (PMID 29567272)
- the compound promotes the reaction [TNFSF10 protein results in increased cleavage of CASP3 protein] (PMID 26415225)
- [KRAS gene mutant form results in increased susceptibility to the compound] which results in increased activity of CASP3 protein (PMID 24045185)
- STK11 gene mutant form inhibits the reaction [[KRAS gene mutant form results in increased susceptibility to the compound] which results in increased activity of CASP3 protein] (PMID 24045185)
- [STK11 protein results in increased susceptibility to the compound] which results in increased activity of CASP3 protein (PMID 24045185)

Compound: (+)-JQ1 compound (MeSH C561695)
